Dpysl3 (MGI:MGI:1349762)
Organism: Mus musculus
Type: Gene Ontology causal activity model

Annotated activities:
- Dpysl3 acts causally upstream of or within nervous system development [direct assay: PMID 12687705]
- Dpysl3 has protein binding; input Grik5 [physical interaction: PMID 24227739]